Pathway figure: Long non-coding RNA CASC11 interacts with YBX1 to promote prostate cancer progression by suppressing the p53 pathway
Paper: Long non-coding RNA CASC11 interacts with YBX1 to promote prostate cancer progression by suppressing the p53 pathway. Xianchao Sun, et al. Int J Oncol. 2022 Sep;61(3):110. PMC9374466, F9

Caption: Schematic diagram summarizing the present study results. CASC11, cancer susceptibility candidate 11; lncRNA, long non-coding RNA; PBAE, poly (β-amino ester); PCa, prostate cancer; si, small interfering.
